probable transcriptional regulator (PA0181)

Organism: Pseudomonas aeruginosa PAO1
Location: Cytoplasmic
General function: regulation of transcription, DNA-templated
Specific function: sequence-specific DNA binding transcription factor activity